Pathway figure: Biosynthetic relationship of DFR to anthocyanidins, leucoanthocyanidins, catechins, and condensed tannins (CTs)
Paper: Molecular and Biochemical Analysis of Two cDNA Clones Encoding Dihydroflavonol-4-Reductase from Medicago truncatula. De-Yu Xie, et al. Plant Physiol. 2004 Mar;134(3):979-994. PMC389921, Figure 1

Caption: Biosynthetic relationship of DFR to anthocyanidins, leucoanthocyanidins, catechins, and condensed tannins (CTs). CHI, Chalcone isomerase; F3H, (2S)-flavanone 3-hydroxylase; F3′H, flavonoid 3′-hydroxylase; F3′,5′H, flavonoid 3′,5′-hydroxylase; ANS, anthocyanidin synthase (also known as leucoanthocyanidin dioxygenase); GT, anthocyanidin glucosyl transferase; LAR, leucoanthocyanidin reductase. A to C on the naringenin structure indicate the standard nomenclature assigned to the three flavonoid rings. After 3-O-glucosylation of anthocyanidins to form anthocyanins by GT, anthocyanins may be further modified, undergoing additional glycosylation, methylation, and acylation. The pathway differs from that in recent reviews of flavonoid biosynthesis to account for the recent discovery that anthocyanin reductase (ANR or BAN) produces 2,3-cis-flavan-3-ols such as epicatechin (3′,4′ B ring hydroxylated) via the NADPH-dependent reduction of anthocyanidins, not leucoanthocyanidins ().
